Organism: Drosophila melanogaster
Assembly: Heterodimer

Components:
- htt (UniProt Q9V3N4), 1 copy
- Hap40 (UniProt Q9VXR6), 1 copy

Evidence: physical interaction evidence used in manual assertion (ECO:0000353); intact:EBI-67161727
References: PMID 40091796, PMID 35853002, PMID 39909923

Complex: Huntingtin-HAP40 endosomal complex
Complex Portal accession: CPX-26674

The HTT-HAP40 complex plays several key biological roles, including maintaining protein stability, regulating intracellular transport, and modulating cellular homeostasis. The complex acts as a RAB5 (Q9V3I2) effector, regulating early endosome motility by by recruiting kinesins to facilitate anterograde motility along microtubules, thereby affecting intracellular cargo transport and membrane dynamics.

Properties: HTT HEAT repeats form a large solenoid-like structure at the N-terminal region of the protein and a more compact C-terminal region. The N-HEAT and C-HEAT regions are connected by a bridge domain, composed of repetitive alpha-helical structures with HAP40 sandwiched between these regions.

Gene Ontology: early endosome (GO:0005769); endosomal transport (GO:0016197); intracellular protein transport (GO:0006886)